Relations of Homo sapiens SPOCK2 in Comparative Toxicogenomics Database, through Pathway Commons
This database curates links between chemicals and genes. Its gene-to-gene pairs are inferred by rule, often only because both genes are linked to the same chemical, so the cited papers may not show a direct effect.

SPOCK2 has its expression controlled by TGFB1 [PMID 30165855].
SPOCK2 is affected by 17beta-estradiol [PMID 30165855]; 8-Br-cAMP [PMID 22079614]; N-methyl-4-phenylpyridinium [PMID 24810058]; S-(1,2-dichlorovinyl)-L-cysteine [PMID 35811015]; acrylamide [PMID 32763439]; aristolochic acid A [PMID 33212167]; atrazine [PMID 22378314]; benzene [PMID 19162166]; benzo[a]pyrene [PMID 22316170, 27901495]; benzo[a]pyrene diol epoxide I [PMID 26238291]; caffeine [PMID 35688186]; carbamazepine [PMID 25979313]; cisplatin [PMID 20705681, 27392435]; lipopolysaccharide [PMID 35811015]; nickel atom [PMID 24768652, 25583101]; p-chloromercuribenzoic acid [PMID 27188386]; paclitaxel [PMID 20705681]; paracetamol [PMID 29067470]; propanal [PMID 26079696]; sodium arsenite [PMID 34032870]; valproic acid [PMID 25979313, 29154799].